Organism: Escherichia coli (strain ATCC 8739 / DSM 1576 / NBRC 3972 / NCIMB 8545 / WDCM 00012 / Crooks)

Member: Bifunctional protein FolD, gene folD (EcolC_3093), UniProt B1IZ72, EC 1.5.1.5, 3.5.4.9
  (6R)-5,10-methylene-5,6,7,8-tetrahydrofolate + NADP(+) = (6R)-5,10-methenyltetrahydrofolate + NADPH [RHEA:22812]
  (6R)-5,10-methenyltetrahydrofolate + H2O = (6R)-10-formyltetrahydrofolate + H(+) [RHEA:23700]
  Function: Catalyzes the oxidation of 5,10-methylenetetrahydrofolate to 5,10-methenyltetrahydrofolate and then the hydrolysis of 5,10-methenyltetrahydrofolate to 10-formyltetrahydrofolate.
  Evidence for the pathway: by sequence model
Member: Serine hydroxymethyltransferase, gene glyA (EcolC_1126), UniProt B1IVS6, EC 2.1.2.1
  (6R)-5,10-methylene-5,6,7,8-tetrahydrofolate + glycine + H2O = (6S)-5,6,7,8-tetrahydrofolate + L-serine [RHEA:15481]
  Cofactors: pyridoxal 5'-phosphate
  Location: Cytoplasm
  Evidence for the pathway: by sequence model

Pathway: tetrahydrofolate interconversion (one-carbon metabolism) in Escherichia coli (strain ATCC 8739 / DSM 1576 / NBRC 3972 / NCIMB 8545 / WDCM 00012 / Crooks).
